Curated chemical-gene interactions, Comparative Toxicogenomics Database (part 2 of 3)
Organism: Homo sapiens

- [the compound co-treated with Valproic Acid] results in increased expression of HDGFL1 mRNA (PMID 17183730)
- [the compound co-treated with Valproic Acid] results in decreased expression of HEATR5B mRNA (PMID 17183730)
- [the compound co-treated with Valproic Acid] results in increased expression of HEBP1 mRNA (PMID 17183730)
- [the compound co-treated with Valproic Acid] results in increased expression of HENMT1 mRNA (PMID 17183730)
- [the compound co-treated with Valproic Acid] results in increased expression of HFE mRNA (PMID 17183730)
- [the compound co-treated with Valproic Acid] results in increased expression of HIGD2A mRNA (PMID 17183730)
- [the compound co-treated with Valproic Acid] results in increased expression of HINFP mRNA (PMID 17183730)
- [the compound co-treated with Valproic Acid] results in increased expression of HINT1 mRNA (PMID 17183730)
- [the compound co-treated with Valproic Acid] results in increased expression of HINT2 mRNA (PMID 17183730)
- [the compound co-treated with Valproic Acid] results in increased expression of HK1 mRNA (PMID 17183730)
- [the compound co-treated with Valproic Acid] results in increased expression of HLA-A mRNA (PMID 17183730)
- [the compound co-treated with Valproic Acid] results in increased expression of HLA-B mRNA (PMID 17183730)
- [the compound co-treated with Valproic Acid] results in increased expression of HLA-DOB mRNA (PMID 17183730)
- [the compound co-treated with Valproic Acid] results in increased expression of HMGCL mRNA (PMID 17183730)
- [the compound co-treated with Valproic Acid] results in increased expression of HMGXB4 mRNA (PMID 17183730)
- [the compound co-treated with Valproic Acid] results in increased expression of HPS3 mRNA (PMID 17183730)
- [the compound co-treated with Valproic Acid] results in increased expression of HPSE mRNA (PMID 17183730)
- [the compound co-treated with Valproic Acid] results in increased expression of HSBP1 mRNA (PMID 17183730)
- [the compound co-treated with Valproic Acid] results in increased expression of HSPA8 mRNA (PMID 17183730)
- [the compound co-treated with Valproic Acid] results in increased expression of HYI mRNA (PMID 17183730)
- [the compound co-treated with Valproic Acid] results in increased expression of ICAM1 mRNA (PMID 17183730)
- [the compound co-treated with Valproic Acid] results in increased expression of ICMT mRNA (PMID 17183730)
- [the compound co-treated with Valproic Acid] results in increased expression of IDH3G mRNA (PMID 17183730)
- [the compound co-treated with Valproic Acid] results in increased expression of IFITM2 mRNA (PMID 17183730)
- [the compound co-treated with Valproic Acid] results in increased expression of IFRD1 mRNA (PMID 17183730)
- [the compound co-treated with Valproic Acid] results in increased expression of IFT22 mRNA (PMID 17183730)
- [the compound co-treated with Valproic Acid] results in increased expression of IFT57 mRNA (PMID 17183730)
- [the compound co-treated with Valproic Acid] results in increased expression of IGBP1 mRNA (PMID 17183730)
- [the compound co-treated with Valproic Acid] results in increased expression of IGF2BP2 mRNA (PMID 17183730)
- [the compound co-treated with Valproic Acid] results in increased expression of IGLL1 mRNA (PMID 17183730)
- [the compound co-treated with Valproic Acid] results in increased expression of IL1RAPL2 mRNA (PMID 17183730)
- [the compound co-treated with Valproic Acid] results in decreased expression of IL3 mRNA (PMID 17183730)
- [the compound co-treated with Valproic Acid] results in increased expression of INAVA mRNA (PMID 17183730)
- [the compound co-treated with Valproic Acid] results in increased expression of INO80E mRNA (PMID 17183730)
- [the compound co-treated with Valproic Acid] results in increased expression of IRF7 mRNA (PMID 17183730)
- [the compound co-treated with Valproic Acid] results in increased expression of IRX3 mRNA (PMID 17183730)
- [the compound co-treated with Valproic Acid] results in increased expression of ISCA2 mRNA (PMID 17183730)
- [the compound co-treated with Valproic Acid] results in decreased expression of ITGAM mRNA (PMID 17183730)
- [the compound co-treated with Valproic Acid] results in increased expression of ITPK1-AS1 mRNA (PMID 17183730)
- [the compound co-treated with Valproic Acid] results in increased expression of ITSN1 mRNA (PMID 17183730)
- [the compound co-treated with Valproic Acid] results in increased expression of ITSN2 mRNA (PMID 17183730)
- [the compound co-treated with Valproic Acid] results in increased expression of JARID2 mRNA (PMID 17183730)
- [the compound co-treated with Valproic Acid] results in increased expression of JMJD1C mRNA (PMID 17183730)
- [the compound co-treated with Valproic Acid] results in increased expression of KANK1 mRNA (PMID 17183730)
- [the compound co-treated with Valproic Acid] results in increased expression of KANK4 mRNA (PMID 17183730)
- [the compound co-treated with Valproic Acid] results in decreased expression of KCNA7 mRNA (PMID 17183730)
- [the compound co-treated with Valproic Acid] results in increased expression of KDELR3 mRNA (PMID 17183730)
- [the compound co-treated with Valproic Acid] results in increased expression of KIAA0586 mRNA (PMID 17183730)
- [the compound co-treated with Valproic Acid] results in increased expression of KIAA1217 mRNA (PMID 17183730)
- [the compound co-treated with Valproic Acid] results in increased expression of KLF6 mRNA (PMID 17183730)
- [the compound co-treated with Valproic Acid] results in increased expression of KLHL23 mRNA (PMID 17183730)
- [the compound co-treated with Valproic Acid] results in increased expression of KLHL9 mRNA (PMID 17183730)
- [the compound co-treated with Valproic Acid] results in decreased expression of KRT17 mRNA (PMID 17183730)
- [the compound co-treated with Valproic Acid] results in increased expression of KRTAP4-7 mRNA (PMID 17183730)
- [the compound co-treated with Valproic Acid] results in increased expression of LASP1 mRNA (PMID 17183730)
- [the compound co-treated with Valproic Acid] results in increased expression of LEF1 mRNA (PMID 17183730)
- [the compound co-treated with Valproic Acid] results in increased expression of LGALS1 mRNA (PMID 17183730)
- [the compound co-treated with Valproic Acid] results in increased expression of LGALS2 mRNA (PMID 17183730)
- [the compound co-treated with Valproic Acid] results in increased expression of LGR4 mRNA (PMID 17183730)
- [the compound co-treated with Valproic Acid] results in increased expression of LHFPL5 mRNA (PMID 17183730)
- [the compound co-treated with Valproic Acid] results in increased expression of LIN37 mRNA (PMID 17183730)
- [the compound co-treated with Valproic Acid] results in increased expression of LPCAT4 mRNA (PMID 17183730)
- [the compound co-treated with Valproic Acid] results in increased expression of LPGAT1 mRNA (PMID 17183730)
- [the compound co-treated with Valproic Acid] results in increased expression of LPIN3 mRNA (PMID 17183730)
- [the compound co-treated with Valproic Acid] results in increased expression of LPP mRNA (PMID 17183730)
- [the compound co-treated with Valproic Acid] results in increased expression of LRFN1 mRNA (PMID 17183730)
- [the compound co-treated with Valproic Acid] results in increased expression of LRP10 mRNA (PMID 17183730)
- [the compound co-treated with Valproic Acid] results in increased expression of LRRC40 mRNA (PMID 17183730)
- [the compound co-treated with Valproic Acid] results in increased expression of LRRC8E mRNA (PMID 17183730)
- [the compound co-treated with Valproic Acid] results in increased expression of LY86 mRNA (PMID 17183730)
- [the compound co-treated with Valproic Acid] results in increased expression of MAOA mRNA (PMID 17183730)
- [the compound co-treated with Valproic Acid] results in increased expression of MAP2K3 mRNA (PMID 17183730)
- [the compound co-treated with Valproic Acid] results in increased expression of MARK3 mRNA (PMID 17183730)
- [the compound co-treated with Valproic Acid] results in increased expression of MAS1 mRNA (PMID 17183730)
- [the compound co-treated with Valproic Acid] results in increased expression of MBD6 mRNA (PMID 17183730)
- [the compound co-treated with Valproic Acid] results in increased expression of MBOAT7 mRNA (PMID 17183730)
- [the compound co-treated with Valproic Acid] results in increased expression of MDS2 mRNA (PMID 17183730)
- [the compound co-treated with Valproic Acid] results in increased expression of ME2 mRNA (PMID 17183730)
- [the compound co-treated with Valproic Acid] results in increased expression of MED8 mRNA (PMID 17183730)
- [the compound co-treated with Valproic Acid] results in increased expression of METTL3 mRNA (PMID 17183730)
- [the compound co-treated with Valproic Acid] results in increased expression of METTL6 mRNA (PMID 17183730)
- [the compound co-treated with Valproic Acid] results in increased expression of MGAT1 mRNA (PMID 17183730)
- [the compound co-treated with Valproic Acid] results in increased expression of MGP mRNA (PMID 17183730)
- [the compound co-treated with Valproic Acid] results in increased expression of MICAL3 mRNA (PMID 17183730)
- [the compound co-treated with Valproic Acid] results in increased expression of MICOS13 mRNA (PMID 17183730)
- [the compound co-treated with Valproic Acid] results in increased expression of MIR99AHG mRNA (PMID 17183730)
- [the compound co-treated with Valproic Acid] results in increased expression of MIS12 mRNA (PMID 17183730)
- [the compound co-treated with Valproic Acid] results in increased expression of MKS1 mRNA (PMID 17183730)
- [the compound co-treated with Valproic Acid] results in increased expression of MLLT10 mRNA (PMID 17183730)
- [the compound co-treated with Valproic Acid] results in increased expression of MMAB mRNA (PMID 17183730)
- [the compound co-treated with Valproic Acid] results in increased expression of MME mRNA (PMID 17183730)
- [the compound co-treated with Valproic Acid] results in increased expression of MMP10 mRNA (PMID 17183730)
- [the compound co-treated with Valproic Acid] results in increased expression of MMP25 mRNA (PMID 17183730)
- [the compound co-treated with Valproic Acid] results in increased expression of MPST mRNA (PMID 17183730)
- [the compound co-treated with Valproic Acid] results in increased expression of MRNIP mRNA (PMID 17183730)
- [the compound co-treated with Valproic Acid] results in increased expression of MRPL11 mRNA (PMID 17183730)
- [the compound co-treated with Valproic Acid] results in increased expression of MRPL39 mRNA (PMID 17183730)
- [the compound co-treated with Valproic Acid] results in increased expression of MRPL45 mRNA (PMID 17183730)
- [the compound co-treated with Valproic Acid] results in increased expression of MRPL53 mRNA (PMID 17183730)
- [the compound co-treated with Valproic Acid] results in increased expression of MRPS12 mRNA (PMID 17183730)
- [the compound co-treated with Valproic Acid] results in increased expression of MRPS18A mRNA (PMID 17183730)
- [the compound co-treated with Valproic Acid] results in increased expression of MRPS24 mRNA (PMID 17183730)
- [the compound co-treated with Valproic Acid] results in increased expression of MRPS5 mRNA (PMID 17183730)
- [the compound co-treated with Valproic Acid] results in increased expression of MRRF mRNA (PMID 17183730)
- [the compound co-treated with Valproic Acid] results in increased expression of MTA3 mRNA (PMID 17183730)
- [the compound co-treated with Valproic Acid] results in increased expression of MTMR4 mRNA (PMID 17183730)
- [the compound co-treated with Valproic Acid] results in increased expression of MUC1 mRNA (PMID 17183730)
- [the compound co-treated with Valproic Acid] results in increased expression of MUC7 mRNA (PMID 17183730)
- [the compound co-treated with Valproic Acid] results in increased expression of MYBL2 mRNA (PMID 17183730)
- [the compound co-treated with Valproic Acid] results in increased expression of MYCBP2 mRNA (PMID 17183730)
- [the compound co-treated with Valproic Acid] results in increased expression of MYL6B mRNA (PMID 17183730)
- [the compound co-treated with Valproic Acid] results in increased expression of MYOM1 mRNA (PMID 17183730)
- [the compound co-treated with Valproic Acid] results in increased expression of MYOT mRNA (PMID 17183730)
- [the compound co-treated with Valproic Acid] results in increased expression of NAA10 mRNA (PMID 17183730)
- [the compound co-treated with Valproic Acid] results in increased expression of NAA38 mRNA (PMID 17183730)
- [the compound co-treated with Valproic Acid] results in increased expression of NALCN mRNA (PMID 17183730)
- [the compound co-treated with Valproic Acid] results in increased expression of NALF2 mRNA (PMID 17183730)
- [the compound co-treated with Valproic Acid] results in decreased expression of NAMPT mRNA (PMID 17183730)
- [the compound co-treated with Valproic Acid] results in increased expression of NAP1L1 mRNA (PMID 17183730)
- NAT2 protein affects the metabolism of the compound (PMID 15627487)
- NAT2 protein results in increased acetylation of the compound (PMID 15627487)
- [the compound co-treated with Valproic Acid] results in increased expression of NBEAL1 mRNA (PMID 17183730)
- [the compound co-treated with Valproic Acid] results in decreased expression of NBR1 mRNA (PMID 17183730)
- [the compound co-treated with Valproic Acid] results in increased expression of NCF1 mRNA (PMID 17183730)
- [the compound co-treated with Valproic Acid] results in increased expression of NCOA4 mRNA (PMID 17183730)
- [the compound co-treated with Valproic Acid] results in increased expression of NCOR1 mRNA (PMID 17183730)
- [the compound co-treated with Valproic Acid] results in decreased expression of NCR1 mRNA (PMID 17183730)
- [the compound co-treated with Valproic Acid] results in increased expression of NDUFA1 mRNA (PMID 17183730)
- [the compound co-treated with Valproic Acid] results in increased expression of NDUFA13 mRNA (PMID 17183730)
- [the compound co-treated with Valproic Acid] results in increased expression of NDUFA3 mRNA (PMID 17183730)
- [the compound co-treated with Valproic Acid] results in increased expression of NDUFA5 mRNA (PMID 17183730)
- [the compound co-treated with Valproic Acid] results in increased expression of NDUFA6 mRNA (PMID 17183730)
- [the compound co-treated with Valproic Acid] results in increased expression of NDUFAF6 mRNA (PMID 17183730)
- [the compound co-treated with Valproic Acid] results in increased expression of NDUFB1 mRNA (PMID 17183730)
- [the compound co-treated with Valproic Acid] results in increased expression of NDUFB10 mRNA (PMID 17183730)
- [the compound co-treated with Valproic Acid] results in increased expression of NDUFB2 mRNA (PMID 17183730)
- [the compound co-treated with Valproic Acid] results in increased expression of NDUFS5 mRNA (PMID 17183730)
- [the compound co-treated with Valproic Acid] results in decreased expression of NEAT1 mRNA (PMID 17183730)
- [the compound co-treated with Valproic Acid] results in increased expression of NEDD1 mRNA (PMID 17183730)
- [the compound co-treated with Valproic Acid] results in decreased expression of NET1 mRNA (PMID 17183730)
- [the compound co-treated with Valproic Acid] results in increased expression of NF1 mRNA (PMID 17183730)
- [the compound co-treated with Valproic Acid] results in increased expression of NFATC2 mRNA (PMID 17183730)
- [the compound co-treated with Valproic Acid] results in decreased expression of NHLRC2 mRNA (PMID 17183730)
- [the compound co-treated with Valproic Acid] results in increased expression of NHS mRNA (PMID 17183730)
- [the compound co-treated with Valproic Acid] results in increased expression of NMD3 mRNA (PMID 17183730)
- [the compound co-treated with Valproic Acid] results in increased expression of NME1 mRNA (PMID 17183730)
- [the compound co-treated with Valproic Acid] results in increased expression of NOD1 mRNA (PMID 17183730)
- [the compound co-treated with Valproic Acid] results in increased expression of NOVA1 mRNA (PMID 17183730)
- [the compound co-treated with Valproic Acid] results in increased expression of NPAS3 mRNA (PMID 17183730)
- [the compound co-treated with Valproic Acid] results in increased expression of NPDC1 mRNA (PMID 17183730)
- [the compound co-treated with Valproic Acid] results in increased expression of NPHP4 mRNA (PMID 17183730)
- [the compound co-treated with Valproic Acid] results in increased expression of NPR1 mRNA (PMID 17183730)
- [the compound co-treated with Valproic Acid] results in increased expression of NR1H3 mRNA (PMID 17183730)
- [the compound co-treated with Valproic Acid] results in increased expression of NR2C2 mRNA (PMID 17183730)
- [the compound co-treated with Valproic Acid] results in increased expression of NR3C1 mRNA (PMID 17183730)
- [the compound co-treated with Valproic Acid] results in increased expression of NREP mRNA (PMID 17183730)
- [the compound co-treated with Valproic Acid] results in increased expression of NRXN2 mRNA (PMID 17183730)
- [the compound co-treated with Valproic Acid] results in increased expression of NSDHL mRNA (PMID 17183730)
- [the compound co-treated with Valproic Acid] results in increased expression of NSFL1C mRNA (PMID 17183730)
- [the compound co-treated with Valproic Acid] results in increased expression of NSUN4 mRNA (PMID 17183730)
- [the compound co-treated with Valproic Acid] results in increased expression of NTAN1 mRNA (PMID 17183730)
- [the compound co-treated with Valproic Acid] results in decreased expression of NTSR2 mRNA (PMID 17183730)
- [the compound co-treated with Valproic Acid] results in increased expression of NUDC mRNA (PMID 17183730)
- [the compound co-treated with Valproic Acid] results in decreased expression of NUDT7 mRNA (PMID 17183730)
- [the compound co-treated with Valproic Acid] results in increased expression of NUMB mRNA (PMID 17183730)
- [the compound co-treated with Valproic Acid] results in increased expression of NUP153 mRNA (PMID 17183730)
- [the compound co-treated with Valproic Acid] results in increased expression of NUPR1 mRNA (PMID 17183730)
- [the compound co-treated with Valproic Acid] results in increased expression of NXPH3 mRNA (PMID 17183730)
- [the compound co-treated with Valproic Acid] results in increased expression of OAZ1 mRNA (PMID 17183730)
- [the compound co-treated with Valproic Acid] results in increased expression of OBSCN mRNA (PMID 17183730)
- [the compound co-treated with Valproic Acid] results in increased expression of OCIAD2 mRNA (PMID 17183730)
- [the compound co-treated with Valproic Acid] results in decreased expression of OFCC1 mRNA (PMID 17183730)
- [the compound co-treated with Valproic Acid] results in increased expression of OGA mRNA (PMID 17183730)
- [the compound co-treated with Valproic Acid] results in increased expression of OGG1 mRNA (PMID 17183730)
- [the compound co-treated with Valproic Acid] results in increased expression of OGT mRNA (PMID 17183730)
- [the compound co-treated with Valproic Acid] results in increased expression of OPA1 mRNA (PMID 17183730)
- [the compound co-treated with Valproic Acid] results in decreased expression of OPRD1 mRNA (PMID 17183730)
- [the compound co-treated with Valproic Acid] results in increased expression of OR9I1 mRNA (PMID 17183730)
- [the compound co-treated with Valproic Acid] results in increased expression of P2RX3 mRNA (PMID 17183730)
- [the compound co-treated with Valproic Acid] results in increased expression of PABPC1L2B mRNA (PMID 17183730)
- [the compound co-treated with Valproic Acid] results in increased expression of PAFAH1B3 mRNA (PMID 17183730)
- [the compound co-treated with Valproic Acid] results in increased expression of PARK7 mRNA (PMID 17183730)
- [the compound co-treated with Valproic Acid] results in increased expression of PARP1 mRNA (PMID 17183730)
- [the compound co-treated with Valproic Acid] results in increased expression of PARP14 mRNA (PMID 17183730)
- [the compound co-treated with Valproic Acid] results in increased expression of PART1 mRNA (PMID 17183730)
- [the compound co-treated with Valproic Acid] results in increased expression of PASD1 mRNA (PMID 17183730)
- [the compound co-treated with Valproic Acid] results in increased expression of PBX2 mRNA (PMID 17183730)
- [the compound co-treated with Valproic Acid] results in increased expression of PCBD1 mRNA (PMID 17183730)
- [the compound co-treated with Valproic Acid] results in increased expression of PCCB mRNA (PMID 17183730)
- [the compound co-treated with Valproic Acid] results in increased expression of PCDH15 mRNA (PMID 17183730)
- [the compound co-treated with Valproic Acid] results in increased expression of PCDHB19P mRNA (PMID 17183730)
- [the compound co-treated with Valproic Acid] results in increased expression of PEBP4 mRNA (PMID 17183730)
- [the compound co-treated with Valproic Acid] results in increased expression of PFKFB4 mRNA (PMID 17183730)
- [the compound co-treated with Valproic Acid] results in increased expression of PFN1 mRNA (PMID 17183730)
- [the compound co-treated with Valproic Acid] results in increased expression of PGAM2 mRNA (PMID 17183730)
- [the compound co-treated with Valproic Acid] results in increased expression of PGM1 mRNA (PMID 17183730)
- [the compound co-treated with Valproic Acid] results in increased expression of PHB1 mRNA (PMID 17183730)
- [the compound co-treated with Valproic Acid] results in decreased expression of PHC1 mRNA (PMID 17183730)
- [the compound co-treated with Valproic Acid] results in increased expression of PHC2 mRNA (PMID 17183730)
- [the compound co-treated with Valproic Acid] results in increased expression of PHF24 mRNA (PMID 17183730)
- [the compound co-treated with Valproic Acid] results in increased expression of PIGS mRNA (PMID 17183730)
- [the compound co-treated with Valproic Acid] results in increased expression of PIP mRNA (PMID 17183730)
- [the compound co-treated with Valproic Acid] results in increased expression of PLAC4 mRNA (PMID 17183730)
- [the compound co-treated with Valproic Acid] results in increased expression of PLCG1 mRNA (PMID 17183730)
- [the compound co-treated with Valproic Acid] results in increased expression of PLRG1 mRNA (PMID 17183730)
- [the compound co-treated with Valproic Acid] results in increased expression of PLXDC1 mRNA (PMID 17183730)
- [the compound co-treated with Valproic Acid] results in increased expression of PMM2 mRNA (PMID 17183730)
- [the compound co-treated with Valproic Acid] results in increased expression of PMVK mRNA (PMID 17183730)
- [the compound co-treated with Valproic Acid] results in increased expression of POLE4 mRNA (PMID 17183730)
- [the compound co-treated with Valproic Acid] results in increased expression of POLR1HASP mRNA (PMID 17183730)
- [the compound co-treated with Valproic Acid] results in increased expression of POLR2J2 mRNA (PMID 17183730)
- [the compound co-treated with Valproic Acid] results in increased expression of POLR2L mRNA (PMID 17183730)
- [the compound co-treated with Valproic Acid] results in increased expression of POP5 mRNA (PMID 17183730)
- [the compound co-treated with Valproic Acid] results in increased expression of PPIAL4A mRNA (PMID 17183730)
- [the compound co-treated with Valproic Acid] results in increased expression of PPIL4 mRNA (PMID 17183730)
- [the compound co-treated with Valproic Acid] results in increased expression of PPP1R12A mRNA (PMID 17183730)
- [the compound co-treated with Valproic Acid] results in increased expression of PPP1R9A mRNA (PMID 17183730)
- [the compound co-treated with Valproic Acid] results in increased expression of PPP2R1B mRNA (PMID 17183730)
- [the compound co-treated with Valproic Acid] results in increased expression of PRB3 mRNA (PMID 17183730)
- [the compound co-treated with Valproic Acid] results in increased expression of PRKACG mRNA (PMID 17183730)
- [the compound co-treated with Valproic Acid] results in increased expression of PRKCSH mRNA (PMID 17183730)
- [the compound co-treated with Valproic Acid] results in increased expression of PRKG1 mRNA (PMID 17183730)
- [the compound co-treated with Valproic Acid] results in increased expression of PROM2 mRNA (PMID 17183730)
- [the compound co-treated with Valproic Acid] results in increased expression of PRPF18 mRNA (PMID 17183730)
- [the compound co-treated with Valproic Acid] results in increased expression of PRR13 mRNA (PMID 17183730)
- [the compound co-treated with Valproic Acid] results in increased expression of PRTFDC1 mRNA (PMID 17183730)
- [the compound co-treated with Valproic Acid] results in increased expression of PSD3 mRNA (PMID 17183730)
- [the compound co-treated with Valproic Acid] results in increased expression of PSMA2 mRNA (PMID 17183730)
- [the compound co-treated with Valproic Acid] results in increased expression of PSMA4 mRNA (PMID 17183730)
- [the compound co-treated with Valproic Acid] results in increased expression of PSMB1 mRNA (PMID 17183730)
- [the compound co-treated with Valproic Acid] results in increased expression of PSMB2 mRNA (PMID 17183730)
- [the compound co-treated with Valproic Acid] results in increased expression of PSMB3 mRNA (PMID 17183730)
- [the compound co-treated with Valproic Acid] results in increased expression of PSMB6 mRNA (PMID 17183730)
- [the compound co-treated with Valproic Acid] results in increased expression of PSMB9 mRNA (PMID 17183730)
- [the compound co-treated with Valproic Acid] results in increased expression of PSMC6 mRNA (PMID 17183730)
- [the compound co-treated with Valproic Acid] results in increased expression of PSMD1 mRNA (PMID 17183730)
- [the compound co-treated with Valproic Acid] results in decreased expression of PSMD3 mRNA (PMID 17183730)
- [the compound co-treated with Valproic Acid] results in increased expression of PSMD4 mRNA (PMID 17183730)
- [the compound co-treated with Valproic Acid] results in increased expression of PSMD8 mRNA (PMID 17183730)
- [the compound co-treated with Valproic Acid] results in increased expression of PSMG3 mRNA (PMID 17183730)
- [the compound co-treated with Valproic Acid] results in increased expression of PTK2B mRNA (PMID 17183730)
- [the compound co-treated with Valproic Acid] results in increased expression of PTMA mRNA (PMID 17183730)
- [the compound co-treated with Valproic Acid] results in increased expression of PTPRJ mRNA (PMID 17183730)
- [the compound co-treated with Valproic Acid] results in increased expression of PUF60 mRNA (PMID 17183730)
- [the compound co-treated with Valproic Acid] results in increased expression of PUM1 mRNA (PMID 17183730)
- [the compound co-treated with Valproic Acid] results in increased expression of PYCARD mRNA (PMID 17183730)
- [the compound co-treated with Valproic Acid] results in increased expression of PYCR3 mRNA (PMID 17183730)
- [the compound co-treated with Valproic Acid] results in increased expression of RAB13 mRNA (PMID 17183730)
- [the compound co-treated with Valproic Acid] results in increased expression of RAB1A mRNA (PMID 17183730)
- [the compound co-treated with Valproic Acid] results in increased expression of RAB30 mRNA (PMID 17183730)
- [the compound co-treated with Valproic Acid] results in increased expression of RAB3A mRNA (PMID 17183730)
- [the compound co-treated with Valproic Acid] results in increased expression of RAB3D mRNA (PMID 17183730)
- [the compound co-treated with Valproic Acid] results in increased expression of RAB6A mRNA (PMID 17183730)
- [the compound co-treated with Valproic Acid] results in increased expression of RABEP2 mRNA (PMID 17183730)
- [the compound co-treated with Valproic Acid] results in increased expression of RABGEF1 mRNA (PMID 17183730)
- [the compound co-treated with Valproic Acid] results in increased expression of RAD21 mRNA (PMID 17183730)
- [the compound co-treated with Valproic Acid] results in increased expression of RALGDS mRNA (PMID 17183730)
- [the compound co-treated with Valproic Acid] results in increased expression of RALGPS1 mRNA (PMID 17183730)
- [the compound co-treated with Valproic Acid] results in increased expression of RAP1A mRNA (PMID 17183730)
- [the compound co-treated with Valproic Acid] results in increased expression of RBL1 mRNA (PMID 17183730)
- [the compound co-treated with Valproic Acid] results in increased expression of RBM22 mRNA (PMID 17183730)
- [the compound co-treated with Valproic Acid] results in increased expression of RBM4 mRNA (PMID 17183730)
- [the compound co-treated with Valproic Acid] results in increased expression of RCL1 mRNA (PMID 17183730)
- [the compound co-treated with Valproic Acid] results in increased expression of REEP4 mRNA (PMID 17183730)
- [the compound co-treated with Valproic Acid] results in decreased expression of REG1A mRNA (PMID 17183730)
- Alprenolol inhibits the reaction [the compound results in increased expression of REN protein] (PMID 923630)
- [the compound co-treated with Valproic Acid] results in increased expression of RER1 mRNA (PMID 17183730)
- [the compound co-treated with Valproic Acid] results in increased expression of RFX1 mRNA (PMID 17183730)
- [the compound co-treated with Valproic Acid] results in increased expression of RGS7BP mRNA (PMID 17183730)
- [the compound co-treated with Valproic Acid] results in increased expression of RGS9 mRNA (PMID 17183730)
- [the compound co-treated with Valproic Acid] results in increased expression of RGS9BP mRNA (PMID 17183730)

Compound: Hydralazine (MeSH D006830)
